The Virus Matrix Protein (VMP) Family (TC 9.A.73)

Transporter Classification Database family. Class 9: Incompletely Characterized Transport Systems; subclass 9.A: Recognized transporters of unknown biochemical mechanism.

The Virus Matrix Protein (VMP) Family Lipid-enveloped viruses contain a lipid bilayer coat that protects their genome and helps to facilitate entry into the host cell. Filoviruses are lipid-enveloped viruses that have up to 90% clinical fatality and include Marbug (MARV) and Ebola (EBOV). These pleomorphic filamentous viruses enter the host cell through their membrane-embedded glycoprotein and then replicate using just seven genes encoded in their negative-sense RNA genome. EBOV budding occurs from the inner leaflet of the plasma membrane (PM) and is driven by the matrix protein VP40, which is the most abundantly expressed protein of the virus. VP40 expressed in mammalian cells alone can trigger budding of filamentous virus-like particles (VLPs) that are nearly indistinguishable from authentic EBOV. VP40, such as matrix proteins from other viruses, has been shown to bind anionic lipid membranes. VP40 selectively interacts with the inner leaflet of the PM and assembles into a filamentous lipid enveloped particle (Stahelin 2014). A loop region in the NZ-terminal domain of the protein is important for viral association with the membrane, virus assembly, budding and egress (Adu-Gyamfi et al. 2014), and VP40 induces vesiculation of phosphatidyl serine (PS)-enriched membranes (Soni and Stahelin 2014). In fact, phosphatidyl serine is essential for association of dimers to generate active hexamers followed by assembly and budding (Adu-Gyamfi et al. 2015). The VP40 structure is available (Oda et al. 2016). Phosphoinositides (PIs) are important for efficient VP40 localization to the plasma membrane. PI(4,5)P2 is essential for VP40 assembly at the plasma membrane (PM) and subsequent virus like particle formation. It is required for formation of extensive oligomers of VP40. This suggests that PS and PI(4,5)P2 play different roles in VP40 assembly, where PS regulates formation of hexamers from VP40 dimers and PI(4,5)P2 stabilizes and/or induces extensive VP40 oligomerization (Johnson et al. 2016). VP40 induces clustering of PS and PI in the PM (Gc et al. 2016). A cationic C-terminal domain of VP40 and structural rearrangements control its interactions with phosphatidyl serine (Del Vecchio et al. 2018). It has been shown that VP40 can induce phospholipid flipping in vitro (RV Stahelin, personal communication). Several other virus matrix proteins of the Mononegavirales have been suggested to be homologous.